OR6F1 (olfactory receptor, family 6, subfamily F, member 1)
Signalling relations curated in SPIKE. Organism: Homo sapiens.

- Member of: Olfactory receptors-F6 (family)